EC 4.1.99.1: tryptophanase (BRENDA) (part 4 of 5)
Reaction: L-tryptophan + H2O = indole + pyruvate + NH3

Protein in Symbiobacterium thermophilum: studied in [Suzuki 1991]; isoforms Tna1, Tna2 [Kudo 1999]; tnaA2 (P31015) [Watsuji 2014]
Natural substrates and products in Symbiobacterium thermophilum: L-tryptophan + H2O -> indole + pyruvate + NH3 [Watsuji 2014]
Substrates and products in Symbiobacterium thermophilum: 5-hydroxy-L-Trp + H2O -> ? (6.7% of the activity with L-Trp) [Suzuki 1991]; 5-methyl-L-Trp + H2O -> ? (15.2% of the activity with L-Trp) [Suzuki 1991]; Cys + H2O -> ? (18.9% of the activity with L-Trp) [Suzuki 1991]; Cys + H2O -> ? (L-Cys) [Suzuki 1991]; indole + pyruvate + NH4+ -> L-Trp + H2O [Suzuki 1991]; L-Trp + H2O -> indole + pyruvate + NH4+ [Suzuki 1991]; S-methyl-L-Cys + H2O -> ? (63.8% of the activity with L-Trp) [Suzuki 1991]; Ser + H2O -> ? (L-Ser) [Suzuki 1991]; Ser + H2O -> ? (5.3% of the activity with L-Trp) [Suzuki 1991]
Cofactors in Symbiobacterium thermophilum: pyridoxal 5'-phosphate (dependent on) [Watsuji 2014]
Metals and ions in Symbiobacterium thermophilum: K+ (activates) [Suzuki 1991]
KM in Symbiobacterium thermophilum: 1.47 mM for L-Trp [Suzuki 1991]
kcat in Symbiobacterium thermophilum: 42 s-1 for L-Trp [Suzuki 1991]
Specific activity in Symbiobacterium thermophilum: 7.6 µmol/min/mg [Suzuki 1991]
Function in Symbiobacterium thermophilum: tryptophanase-positive Symbiobacterium thermophilum is a free-living syntrophic bacterium that grows effectively in a coculture with Geobacillus stearothermophilus, indole accumulation occurs when bicarbonate is added to the medium. The transcription of some genes involved in amino acid metabolism is sigma54-dependent, and a bacterial enhancer-binding protein containing a PAS domain controls the transcription under the presence of high levels of bicarbonate. sigma54-Dependent expression of tryptophanase in Symbiobacterium thermophilum, overview [Watsuji 2014]
Expression in Symbiobacterium thermophilum: up-regulated (bicarbonate stimulated transcription of gene tna2. The transcription of some genes involved in amino acid metabolism is sigma54-dependent, and a bacterial enhancer-binding protein containing a PAS domain controls the transcription under the presence of high levels of bicarbonate, coculture-dependent expression of tryptophanase in Symbiobacterium thermophilum, overview) [Watsuji 2014]
Source tissue in Symbiobacterium thermophilum: tryptophanase-positive Symbiobacterium thermophilum is a free-living syntrophic bacterium that grows effectively in a coculture with Geobacillus stearothermophilus strain S (JCM 30104) [Watsuji 2014]
Variants in Symbiobacterium thermophilum: M383I (Tna2, slight increase of catalytic activity) [Kudo 1999]; chimeric forms of Tna1/Tna2, thermal stability increases as the contnent of the N-terminal portion of Tna1 in the chimera increases [Kudo 1999]; S395G (Tna2, slight increase of catalytic activity) [Kudo 1999]; V382M (Tna2, slight reduction of catalytic activity) [Kudo 1999]; V382M/M383I/S395G (Tna2, 2fold increase in catalytic activity) [Kudo 1999]
Subunits in Symbiobacterium thermophilum: tetramer (4 * 46000, SDS-PAGE) [Suzuki 1991]
Molecular weight in Symbiobacterium thermophilum: 46000 Da (4 * 46000, SDS-PAGE) [Suzuki 1991]; 210000 Da (gel filtration) [Suzuki 1991]
pH optimum in Symbiobacterium thermophilum: 7 [Suzuki 1991]
Temperature optimum in Symbiobacterium thermophilum: 70 °C [Suzuki 1991]
pH stability in Symbiobacterium thermophilum: 6-10 (25°C, 28 h, stable) [Suzuki 1991]
Thermal stability in Symbiobacterium thermophilum: 65 °C (20 min stable) [Suzuki 1991]; 80 °C (5 min, Tna1 retains alomost complete activity, Tna2 is inactivated) [Kudo 1999]; 90 °C (5 min, Tna1 retains more than 70% of activity, Tna2 is inactivated) [Kudo 1999]
Cloning in Symbiobacterium thermophilum: gene tna2 or tnaA2, the transcriptional start site within the tna2 promoter is preceded by the -24 and -12 consensus sequences specified by an alternative sigma factor, sigma54 (UniProt Q67SC0), phylogenetic analysis, quantitative real-time RT-PCR enzyme expression analysis, coculture-dependent expression of tryptophanase in Symbiobacterium thermophilum, overview [Watsuji 2014]
Names used in Symbiobacterium thermophilum: tna2 [Watsuji 2014]; tnaA2 [Watsuji 2014]; tryptophanase 2 [Watsuji 2014]

Protein in Vibrio cholerae O1: tnaA (A5EYI0) [Nuidate 2015]
Natural substrates and products in Vibrio cholerae O1: L-tryptophan + H2O -> indole + pyruvate + NH3 [Nuidate 2015]
Substrates and products in Vibrio cholerae O1: coupled assay: the decrease in NADH absorbance at 340 nm in the presence of LDH is used to determine Trpase activity after adding the substrate. L-Phenylalanine and L-serine are no substrates [Nuidate 2015]; S-benzyl-L-cysteine + H2O -> phenylmethanethiol + pyruvate + NH3 [Nuidate 2015]; S-methyl-L-cysteine + H2O -> methanethiol + pyruvate + NH3 [Nuidate 2015]
Cofactors in Vibrio cholerae O1: pyridoxal 5'-phosphate (dependent on, residue Arg103 plays an important role in orientation of the cofactor pyridoxal 5'-phosphate) [Nuidate 2015]
KM in Vibrio cholerae O1: Michaelis-Menten kinetics [Nuidate 2015]; 0.346 mM for S-Benzyl-L-cysteine (recombinant His-tagged wild-type enzyme, pH 7.8, 37°C) [Nuidate 2015]; 0.49 mM for S-methyl-L-cysteine (recombinant His-tagged wild-type enzyme, pH 7.8, 37°C) [Nuidate 2015]; 5.252 mM for L-tryptophan (recombinant His-tagged wild-type enzyme, pH 7.8, 37°C) [Nuidate 2015]
kcat in Vibrio cholerae O1: 0.346 s-1 for S-Benzyl-L-cysteine (recombinant His-tagged wild-type enzyme, pH 7.8, 37°C) [Nuidate 2015]; 0.49 s-1 for S-methyl-L-cysteine (recombinant His-tagged wild-type enzyme, pH 7.8, 37°C) [Nuidate 2015]; 5.252 s-1 for L-tryptophan (recombinant His-tagged wild-type enzyme, pH 7.8, 37°C) [Nuidate 2015]
kcat/KM in Vibrio cholerae O1: 0.016 mM-1 s-1 for S-methyl-L-cysteine (recombinant His-tagged wild-type enzyme, pH 7.8, 37°C) [Nuidate 2015]; 1.648 mM-1 s-1 for S-Benzyl-L-cysteine (recombinant His-tagged wild-type enzyme, pH 7.8, 37°C) [Nuidate 2015]; 8.582 mM-1 s-1 for L-tryptophan (recombinant His-tagged wild-type enzyme, pH 7.8, 37°C) [Nuidate 2015]
Function in Vibrio cholerae O1: eight catalytically important residues Thr52, Tyr74, Arg103, Asp137, Arg230, Lys269, Lys270, and His463 are located close to the Trpase active site and are absolutely conserved in Trpases. Five of them are located in the conserved regions and are reported to confer a crucial role for binding of the substrate and cofactor to produce the formation of the best intermediate that will lead to substrate degradation. Despite the apparent diversity in the protein sequences, these regions may be essential for enzyme activity to generate indole, which is an important agent for bacterial physiology, ecological balance, and virulence [Nuidate 2015]; physiological function (the enzyme is responsible for the production of indole, an important intra- and interspecies signaling molecule in bacteria) [Nuidate 2015]
Variants in Vibrio cholerae O1: D137A (site-directed mutagenesis, inactive mutant) [Nuidate 2015]; H463A (site-directed mutagenesis, the mutant shows 96% reduced activity compared to the wild-type) [Nuidate 2015]; K269A (site-directed mutagenesis, inactive mutant) [Nuidate 2015]; K270A (site-directed mutagenesis, the mutation possibly eliminates this cofactor-protein interaction in the enzyme, inactive mutant) [Nuidate 2015]; R103A (site-directed mutagenesis, the mutation alters orientation of the cofactor pyridoxal 5'-phosphate, inactive mutant) [Nuidate 2015]; R230A (site-directed mutagenesis, inactive mutant) [Nuidate 2015]; Y52A (site-directed mutagenesis, inactive mutant) [Nuidate 2015]; Y74A (site-directed mutagenesis, inactive mutant) [Nuidate 2015]
Subunits in Vibrio cholerae O1: x * 49000, His6-tagged enzyme VcTrpase, SDS-PAGE [Nuidate 2015]
pH optimum in Vibrio cholerae O1: 9 [Nuidate 2015]
pH range in Vibrio cholerae O1: 6-9 (high activity within this range) [Nuidate 2015]
Temperature optimum in Vibrio cholerae O1: 45 °C [Nuidate 2015]
Temperature range in Vibrio cholerae O1: 22-70 °C (activity range, inactivation above) [Nuidate 2015]
pH stability in Vibrio cholerae O1: 6.5-8 (purified recombinant His-tagged enzyme, 10 min, over 80% activity remaining) [Nuidate 2015]
Thermal stability in Vibrio cholerae O1: 4 °C (VcTrpase does not dissociate into inactive dimers or monomers at 4°C) [Nuidate 2015]
Cloning in Vibrio cholerae O1: gene tnaA, recombinant expression of His6-tagged enzyme VcTrpase in Escherichia coli strain BL21(DE3) tn5:tnaA [Nuidate 2015]
Purification in Vibrio cholerae O1: recombinant His6-tagged enzyme VcTrpase from Escherichia coli strain BL21(DE3) tn5:tnaA by nickel affinity chromatography [Nuidate 2015]
Names used in Vibrio cholerae O1: TnaA [Nuidate 2015]; Trpase [Nuidate 2015]; VcTrpase [Nuidate 2015]

Protein in Photobacterium profundum: tnaA (Q6LP64) [Phillips 2011]
Substrates and products in Photobacterium profundum: beta-chloro-L-Ala + H2O -> ? [Phillips 2011]; L-tryptophan + H2O <=> indole + pyruvate + NH3 [Phillips 2011]; S-(2-nitrophenyl)-L-cysteine + H2O -> 2-nitrobenzenethiolate + pyruvate + NH3 [Phillips 2011]; S-benzyl-L-Cys + H2O -> phenylmethanethiol + pyruvate + NH4+ [Phillips 2011]; S-ethyl-L-Cys + H2O -> ethanethiol + pyruvate + NH4+ [Phillips 2011]; S-methyl-L-Cys + H2O -> methanethiol + pyruvate + NH4+ [Phillips 2011]
Cofactors in Photobacterium profundum: pyridoxal 5'-phosphate [Phillips 2011]
kcat in Photobacterium profundum: 0.2 s-1 for S-methyl-L-Cys (pH 8.0, 25°C) [Phillips 2011]; 0.4 s-1 for S-ethyl-L-Cys (pH 8.0, 25°C) [Phillips 2011]; 1.1 s-1 for S-benzyl-L-Cys (pH 8.0, 25°C) [Phillips 2011]; 2.5 s-1 for L-tryptophan (pH 8.0, 25°C) [Phillips 2011]; 3 s-1 for beta-chloro-L-Ala (pH 8.0, 25°C) [Phillips 2011]; 13.9 s-1 for S-(2-nitrophenyl)-L-cysteine (pH 8.0, 25°C) [Phillips 2011]
kcat/KM in Photobacterium profundum: 0.06 mM-1 s-1 for S-methyl-L-Cys (pH 8.0, 25°C) [Phillips 2011]; 0.28 mM-1 s-1 for S-ethyl-L-Cys (pH 8.0, 25°C) [Phillips 2011]; 0.77 mM-1 s-1 for beta-chloro-L-Ala (pH 8.0, 25°C) [Phillips 2011]; 7.6 mM-1 s-1 for L-tryptophan (pH 8.0, 25°C) [Phillips 2011]; 11 mM-1 s-1 for S-benzyl-L-Cys (pH 8.0, 25°C) [Phillips 2011]; 29 mM-1 s-1 for S-(2-nitrophenyl)-L-cysteine (pH 8.0, 25°C) [Phillips 2011]
Specific activity in Photobacterium profundum: 10 µmol/min/mg (substrate S-(o-nitrophenyl)-L-cysteine, pH 8.0, 25°C) [Phillips 2011]
Temperature optimum in Photobacterium profundum: 30 °C (with S-(2q-nitrophenyl)-L-cysteine) [Phillips 2011]
Thermal stability in Photobacterium profundum: rapid loss of activity at 50°C, no change in activity on incubation at 0°C for more than 3 hours [Phillips 2011]
Stability in Photobacterium profundum: greater than 90% activity remaining at 100 MPa, initial increase in activity with pressure, reaching a maximum of about 140% at 60 MPa. [Phillips 2011]
Cloning in Photobacterium profundum: expressed in Escherichia coli BL21(DE3) tn5:tnaA [Phillips 2011]
Purification in Photobacterium profundum: hydrophobic interaction chromatography (phenyl-Sepharose) [Phillips 2011]
Names used in Photobacterium profundum: tryptophan indole-lyase [Phillips 2011]; tryptophanase [Phillips 2011]

Protein in Porphyromonas gingivalis: studied in [Yoshida 2009]
Substrates and products in Porphyromonas gingivalis: L-Trp + H2O -> indole + pyruvate + NH4+ [Yoshida 2009]; tryptophanase does not degrade L-alanine, L-serine or L-cysteine [Yoshida 2009]; S-ethyl-L-cysteine + H2O -> ? [Yoshida 2009]; S-methyl-L-cysteine + H2O -> ? [Yoshida 2009]
Cofactors in Porphyromonas gingivalis: pyridoxal 5'-phosphate [Yoshida 2009]
Metals and ions in Porphyromonas gingivalis: TnaA is not affected by K+ or Na+ [Yoshida 2009]
KM in Porphyromonas gingivalis: 0.09 mM for L-Trp (purified recombinant tryptophanase in 200 mM sodium phosphate buffer (pH 7.5), at 37°C) [Yoshida 2009]; 0.2 mM for L-Trp (purified recombinant tryptophanase in 200 mM potassium phosphate buffer (pH 7.5), at 37°C) [Yoshida 2009]; 0.26 mM for S-ethyl-L-cysteine (purified recombinant tryptophanase in 200 mM potassium phosphate buffer (pH 7.5), at 37°C) [Yoshida 2009]; 2.04 mM for S-methyl-L-cysteine (purified recombinant tryptophanase in 200 mM potassium phosphate buffer (pH 7.5), at 37°C) [Yoshida 2009]
kcat in Porphyromonas gingivalis: 0.24 s-1 for L-Trp (purified recombinant tryptophanase in 200 mM sodium phosphate buffer (pH 7.5), at 37°C) [Yoshida 2009]; 0.5 s-1 for S-methyl-L-cysteine (purified recombinant tryptophanase in 200 mM potassium phosphate buffer (pH 7.5), at 37°C) [Yoshida 2009]; 1.37 s-1 for L-Trp (purified recombinant tryptophanase in 200 mM potassium phosphate buffer (pH 7.5), at 37°C) [Yoshida 2009]; 1.87 s-1 for S-ethyl-L-cysteine (purified recombinant tryptophanase in 200 mM potassium phosphate buffer (pH 7.5), at 37°C) [Yoshida 2009]
kcat/KM in Porphyromonas gingivalis: 0.25 mM-1 s-1 for S-methyl-L-cysteine (purified recombinant tryptophanase in 200 mM potassium phosphate buffer (pH 7.5), at 37°C) [Yoshida 2009]; 6.87 mM-1 s-1 for L-Trp (purified recombinant tryptophanase in 200 mM potassium phosphate buffer (pH 7.5), at 37°C) [Yoshida 2009]; 7.15 mM-1 s-1 for S-ethyl-L-cysteine (purified recombinant tryptophanase in 200 mM potassium phosphate buffer (pH 7.5), at 37°C) [Yoshida 2009]
Molecular weight in Porphyromonas gingivalis: 52500 Da (calculated from amino acid sequence) [Yoshida 2009]
pH optimum in Porphyromonas gingivalis: 7.5 [Yoshida 2009]
Thermal stability in Porphyromonas gingivalis: 40-70 °C (the enzyme is stable up to 40°C, but only 40% of the activity remains at 60°C, the enzyme is completely inactivated at temperatures above 70°C) [Yoshida 2009]
Cloning in Porphyromonas gingivalis: expressed in Escherichia coli BL21(DE3) cells [Yoshida 2009]
Purification in Porphyromonas gingivalis: glutathione-Sepharose column chromatography [Yoshida 2009]
Names used in Porphyromonas gingivalis: TnaA [Yoshida 2009]; tryptophan indole-lyase [Yoshida 2009]

Protein in Aeromonas hydrophila: studied in [Snell 1975, Cowell 1973a, Cowell 1973b]
Substrates and products in Aeromonas hydrophila: L-Trp + H2O -> indole + pyruvate + NH4+ [Snell 1975, Cowell 1973a, Cowell 1973b]
Cofactors in Aeromonas hydrophila: pyridoxal 5'-phosphate (one enzyme molecule contains 4 pyridoxal 5'-phosphate combining sites) [Snell 1975]; pyridoxal 5'-phosphate (contains 4 mol of pyridoxal 5'-phosphate per mol of enzyme) [Cowell 1973b]; pyridoxal 5'-phosphate (dependent on) [Cowell 1973b]; pyridoxal 5'-phosphate (Km: 0.00209 mM) [Cowell 1973b]
Metals and ions in Aeromonas hydrophila: K+ (K+ or NH4+ required) [Cowell 1973b]; NH4+ (K+ or NH4+ required) [Cowell 1973b]
Inhibitors (-) in Aeromonas hydrophila: Phe [Snell 1975]; Ala (competitive) [Cowell 1973b]; anthranilic acid (competitive) [Cowell 1973b]; Phe (competitive) [Cowell 1973b]
KM in Aeromonas hydrophila: 0.22 mM for L-Trp [Snell 1975, Cowell 1973b]
Specific activity in Aeromonas hydrophila: 13.3 µmol/min/mg [Cowell 1973b]
Subunits in Aeromonas hydrophila: tetramer [Snell 1975]; tetramer (4 * 54000, SDS-PAGE) [Cowell 1973a]
Molecular weight in Aeromonas hydrophila: 54000 Da (4 * 54000, SDS-PAGE) [Cowell 1973a]; 216000 Da (aggregation to form species with MW 432000 Da, 648000 Da, and 864000 Da, sucrose density gradient centrifugation, equilibrium sedimentation) [Cowell 1973a, Cowell 1973b]
pH optimum in Aeromonas hydrophila: 8.2 [Snell 1975]
Stability in Aeromonas hydrophila: repeated slow freezing at -20°C and subsequent thawing at room temperature causes the enzyme to aggregate [Cowell 1973b]
Storage in Aeromonas hydrophila: -20°C, 8-10 mg/ml in 0.1 M potassium phosphate buffer, pH 7.8, containing 0.1 mM pyridoxal phosphate and 1.0 mM dithiothreitol, stable for up to 1 year [Cowell 1973b]

Protein in Paenibacillus alvei: studied in [Snell 1975, Cowell 1973b, O'Neill Hoch 1973]
Substrates and products in Paenibacillus alvei: L-Trp + H2O -> indole + pyruvate + NH4+ [Snell 1975, Cowell 1973b, O'Neill Hoch 1973]; 4-methyl-Trp + H2O -> ? (52% of the activity with L-Trp) [O'Neill Hoch 1973]; 5-hydroxy-L-Trp + H2O -> ? (6% of the activity with L-Trp) [O'Neill Hoch 1973]; 5-methyl-L-Trp + H2O -> ? (22% of the activity with L-Trp) [O'Neill Hoch 1973]; 6-methyl-Trp + H2O -> ? (44% of the activity with L-Trp) [O'Neill Hoch 1973]; indole + L-Cys -> L-Trp + ? [O'Neill Hoch 1973]; indole + L-Ser -> L-Trp + ? [O'Neill Hoch 1973]; indole + S-methyl-L-Cys -> L-Trp + ? [O'Neill Hoch 1973]
Cofactors in Paenibacillus alvei: pyridoxal 5'-phosphate (one enzyme molecule contains 4 pyridoxal 5'-phosphate combining sites) [Snell 1975]; pyridoxal 5'-phosphate (dependent on) [Cowell 1973b, O'Neill Hoch 1973]
Metals and ions in Paenibacillus alvei: K+ (K+ or NH4+ required) [Cowell 1973b, O'Neill Hoch 1973]; NH4+ (K+ or NH4+ required) [Cowell 1973b, O'Neill Hoch 1973]; K+ (Km: 22 mM) [O'Neill Hoch 1973]; NH4+ (Km: 3.7 mM) [O'Neill Hoch 1973]
KM in Paenibacillus alvei: 0.27 mM for L-Trp [Snell 1975, O'Neill Hoch 1973]; 1.52 mM for S-methyl-L-Cys [O'Neill Hoch 1973]; 15.2 mM for S-methyl-L-Cys [O'Neill Hoch 1973]
Subunits in Paenibacillus alvei: tetramer [Snell 1975]
Molecular weight in Paenibacillus alvei: 208000 Da [Snell 1975]
pH optimum in Paenibacillus alvei: 7.5-8.4 [Snell 1975]

Protein in Prevotella intermedia: tnaA (E9RK37) [Sasaki-Imamura 2011]
Substrates and products in Prevotella intermedia: L-tryptophan + H2O -> indole + pyruvate + NH3 [Sasaki-Imamura 2011]; S-ethyl-L-cysteine + H2O -> ethanethiol + pyruvate + NH4+ [Sasaki-Imamura 2011]; S-methyl-L-cysteine + H2O -> methanethiol + pyruvate + NH4+ [Sasaki-Imamura 2011]
KM in Prevotella intermedia: 0.23 mM for L-tryptophan (pH 7.5, 37°C) [Sasaki-Imamura 2011]; 0.87 mM for S-methyl-L-cysteine (pH 7.6, 37°C) [Sasaki-Imamura 2011]; 3.3 mM for S-ethyl-L-cysteine (pH 7.6, 37°C) [Sasaki-Imamura 2011]
kcat in Prevotella intermedia: 0.2 s-1 for S-methyl-L-cysteine (pH 7.6, 37°C) [Sasaki-Imamura 2011]; 0.45 s-1 for L-tryptophan (pH 7.5, 37°C) [Sasaki-Imamura 2011]; 1.79 s-1 for S-ethyl-L-cysteine (pH 7.6, 37°C) [Sasaki-Imamura 2011]
kcat/KM in Prevotella intermedia: 0.23 mM-1 s-1 for S-methyl-L-cysteine (pH 7.6, 37°C) [Sasaki-Imamura 2011]; 0.6 mM-1 s-1 for S-ethyl-L-cysteine (pH 7.6, 37°C) [Sasaki-Imamura 2011]; 1.96 mM-1 s-1 for L-tryptophan (pH 77.5, 37°C) [Sasaki-Imamura 2011]
Subunits in Prevotella intermedia: homodimer (2 * 51000, SDS-PAGE, gel filtration) [Sasaki-Imamura 2011]
Molecular weight in Prevotella intermedia: 51000 Da (2 * 51000, SDS-PAGE, gel filtration) [Sasaki-Imamura 2011]; 107800 Da (gel filtration) [Sasaki-Imamura 2011]
Cloning in Prevotella intermedia: expressed as glutathione S-transferase fusion protein [Sasaki-Imamura 2011]
Names used in Prevotella intermedia: TnaA [Sasaki-Imamura 2011]; tryptophanase [Sasaki-Imamura 2011]

Protein in Escherichia coli B/1t7-A: studied in [Behbahani-Nejad 1987, Behbahani-Nejad 1984, Suelter 1977, Toraya 1976, Fukui 1975, Nihira 1979, Tani 1990]
Substrates and products in Escherichia coli B/1t7-A: beta-chloroalanine + H2O -> ? [Behbahani-Nejad 1987]; S-benzylcysteine + H2O -> ? [Behbahani-Nejad 1987]; S-methyl-L-Cys + indole -> Trp + ? [Behbahani-Nejad 1987, Behbahani-Nejad 1984]; S-o-nitrophenyl-L-Cys + H2O -> o-nitrothiophenol + pyruvate + NH3 [Behbahani-Nejad 1987, Suelter 1977]; Ser + indole -> Trp + ? [Behbahani-Nejad 1987, Behbahani-Nejad 1984]; Cys + H2O -> ? [Behbahani-Nejad 1984]; Cys + indole -> Trp + ? [Behbahani-Nejad 1984]; S-methyl-L-Cys + H2O -> ? [Behbahani-Nejad 1984]; L-Trp + H2O -> indole + pyruvate + NH4+ [Suelter 1977, Toraya 1976, Fukui 1975, Nihira 1979, Tani 1990]

Protein in Fusobacterium necrophorum subsp. funduliforme: studied in [Cecchini 1975, Cowell 1973b]
Substrates and products in Fusobacterium necrophorum subsp. funduliforme: L-Trp + H2O -> indole + pyruvate + NH4+ [Cecchini 1975, Cowell 1973b]
Cofactors in Fusobacterium necrophorum subsp. funduliforme: pyridoxal 5'-phosphate (dependent on) [Cecchini 1975, Cowell 1973b]; pyridoxal 5'-phosphate (enzyme contains 2 pyridoxal 5'-phosphate per subunit) [Cecchini 1975]
Specific activity in Fusobacterium necrophorum subsp. funduliforme: 12.5 µmol/min/mg [Cecchini 1975]
Subunits in Fusobacterium necrophorum subsp. funduliforme: tetramer (4 * 59000, SDS-PAGE) [Cecchini 1975]
Molecular weight in Fusobacterium necrophorum subsp. funduliforme: 59000 Da (4 * 59000, SDS-PAGE) [Cecchini 1975]; 244000 Da (equilibrium sedimentation) [Cecchini 1975]
Storage in Fusobacterium necrophorum subsp. funduliforme: -70°C, stored in 0.1 M potassium phosphate buffer, pH 6.8 [Cecchini 1975]

Protein in Vibrio sp.: studied in [Whitt 1979, Snell 1975]
Natural substrates and products in Vibrio sp.: the enzyme is induced by Trp and its analogs, and partially repressed by 0.5% glucose or glycerol [Whitt 1979]
Substrates and products in Vibrio sp.: L-Trp + H2O -> indole + pyruvate + NH4+ [Whitt 1979, Snell 1975]
Cofactors in Vibrio sp.: pyridoxal 5'-phosphate (required) [Whitt 1979]; pyridoxal 5'-phosphate [Snell 1975]
Metals and ions in Vibrio sp.: NaCl (maximal activity for the enzyme in whole cells: 0.4-0.5 M) [Whitt 1979]
Specific activity in Vibrio sp.: 9.24 µmol/min/mg [Whitt 1979]
pH optimum in Vibrio sp.: 8 [Whitt 1979]

Protein in Klebsiella aerogenes: SM-18 [Kawasaki 1995, Kawasaki 1993]
Substrates and products in Klebsiella aerogenes: L-Trp + H2O -> indole + pyruvate + NH4+ [Kawasaki 1995, Kawasaki 1993]
Specific activity in Klebsiella aerogenes: 16.7 µmol/min/mg [Kawasaki 1995]
Subunits in Klebsiella aerogenes: x * 50000, SDS-PAGE [Kawasaki 1993]
Molecular weight in Klebsiella aerogenes: 210000 Da (gel filtration) [Kawasaki 1995]; 50000 Da (x * 50000, SDS-PAGE) [Kawasaki 1993]
Thermal stability in Klebsiella aerogenes: 60 °C (10 min, stable up to) [Kawasaki 1995]
Cloning in Klebsiella aerogenes: expression in Escherichia coli [Kawasaki 1995]

Protein in Escherichia aurescens: studied in [Simard 1975a, Simard 1975b, Simard 1975c]
Substrates and products in Escherichia aurescens: L-Trp + H2O -> indole + pyruvate + NH4+ [Simard 1975a, Simard 1975b, Simard 1975c]
Cofactors in Escherichia aurescens: pyridoxal 5'-phosphate (enzyme contain 4 mol of pyridoxal 5'-phosphate per mol of enzyme, independently of the pH in presence of K+) [Simard 1975b]
Activators (+) in Escherichia aurescens: 20 SH groups per mol of enzyme [Simard 1975a]
Subunits in Escherichia aurescens: tetramer (4 * 55000, SDS-PAGE) [Simard 1975c]
Molecular weight in Escherichia aurescens: 55000 Da (4 * 55000, SDS-PAGE) [Simard 1975c]

Protein in Morganella morganii: studied in [Simard 1975a, Simard 1975b, Simard 1975c]
Substrates and products in Morganella morganii: L-Trp + H2O -> indole + pyruvate + NH4+ [Simard 1975a, Simard 1975b, Simard 1975c]
Cofactors in Morganella morganii: pyridoxal 5'-phosphate (enzyme contains 4 mol of pyridoxal 5'-phosphate per mol of enzyme at pH 6.8 and 3 mol of pyridoxal 5'-phosphate per mol of enzyme at pH 7.8 in K+ buffer) [Simard 1975b]
Activators (+) in Morganella morganii: 20 SH groups per mol of enzyme [Simard 1975a]
Subunits in Morganella morganii: tetramer (4 * 55000, SDS-PAGE) [Simard 1975c]
Molecular weight in Morganella morganii: 55000 Da (4 * 55000, SDS-PAGE) [Simard 1975c]

Protein in Providencia rettgeri AJ2770: AJ2770 [Yoshida 1974c]
Substrates and products in Providencia rettgeri AJ2770: Cys + H2O -> ? (L-Cys) [Yoshida 1974c]; indole + L-Cys -> L-Trp + ? (beta-replacement reaction) [Yoshida 1974c]; indole + pyruvate + NH4+ -> L-Trp + H2O [Yoshida 1974c]; indole + S-methyl-L-Cys -> L-Trp + ? (beta-replacement reaction) [Yoshida 1974c]; S-methyl-L-Cys + H2O -> ? [Yoshida 1974c]

Protein in Symbiobacterium thermophilum T: studied in [Suzuki 1991]
Substrates and products in Symbiobacterium thermophilum T: 5-hydroxy-L-Trp + H2O -> ? (6.7% of the activity with L-Trp) [Suzuki 1991]; 5-methyl-L-Trp + H2O -> ? (15.2% of the activity with L-Trp) [Suzuki 1991]; Cys + H2O -> ? (18.9% of the activity with L-Trp) [Suzuki 1991]; Cys + H2O -> ? (L-Cys) [Suzuki 1991]; S-methyl-L-Cys + H2O -> ? (63.8% of the activity with L-Trp) [Suzuki 1991]

Protein in Escherichia coli JM109: tnaA (P0A853) [Ku 2006]; gene tnaA on plasmid pMD6 [Harris 2013]
Natural substrates and products in Escherichia coli JM109: L-Trp + H2O <=> indole + pyruvate + NH4+ [Ku 2006]; L-tryptophan + H2O -> indole + pyruvate + NH3 [Harris 2013]
Substrates and products in Escherichia coli JM109: D-Trp + H2O -> indole + pyruvate + NH4+ (in the presence of high concentrations of ammonium phosphate) [Ku 2006]; beta-(benzimidazol-1-yl)-L-alanine + H2O -> ? (reaction via aldimine intermediate, high activity with wild-type enzyme and mutant H463F) [Harris 2013]

Protein in Homo sapiens: studied in [An 2010]
Substrates and products in Homo sapiens: L-Trp + H2O -> indole + pyruvate + NH4+ [An 2010]
Cofactors in Homo sapiens: pyridoxal 5'-phosphate [An 2010]
Expression in Homo sapiens: down-regulated (tryptophanase activity is decreased by 43% after lactic acid bacteria treatment (300 billion CFU/g twice a day for 2 weeks)) [An 2010]
Source tissue in Homo sapiens: feces [An 2010]
Names used in Homo sapiens: Tpase [An 2010]

Protein in Photobacterium profundum SS9: tnaA (Q6LP64) [Phillips 2011]
Substrates and products in Photobacterium profundum SS9: beta-chloro-L-Ala + H2O -> ? [Phillips 2011]; L-tryptophan + H2O <=> indole + pyruvate + NH3 [Phillips 2011]; S-(2-nitrophenyl)-L-cysteine + H2O -> 2-nitrobenzenethiolate + pyruvate + NH3 [Phillips 2011]; S-benzyl-L-Cys + H2O -> phenylmethanethiol + pyruvate + NH4+ [Phillips 2011]; S-ethyl-L-Cys + H2O -> ethanethiol + pyruvate + NH4+ [Phillips 2011]

Protein in Shigella alkalescens: studied in [Simard 1975a, Simard 1975b, Simard 1975c]
Substrates and products in Shigella alkalescens: L-Trp + H2O -> indole + pyruvate + NH4+ [Simard 1975a, Simard 1975b, Simard 1975c]
Cofactors in Shigella alkalescens: pyridoxal 5'-phosphate [Simard 1975b]
Subunits in Shigella alkalescens: tetramer (4 * 55000, SDS-PAGE) [Simard 1975c]
Molecular weight in Shigella alkalescens: 55000 Da (4 * 55000, SDS-PAGE) [Simard 1975c]

References:
[Behbahani-Nejad 1987] Behbahani-Nejad, I.; Dye, J.L.; Suelter, C.H. Tryptophanase from Escherichia coli B/1t7-A (1987), Methods Enzymol., 142, 414-422.
[Behbahani-Nejad 1984] Behbahani-Nejad, I.; Suelter, C.H.; Dye, J.L. Kinetics of tryptophanase inactivation/activation by sudden removal/addition of potassium ions with the aid of a crown ether or cryptand (1984), Curr. Top. Cell. Regul., 24, 219-228.
[Whitt 1979] Whitt, D.D.; Klug, M.J.; DeMoss, R.D. Trypotophanase from a marine bacterium, Vibrio K-7 synthesis, purification and some chemical catalytic properties (1979), Arch. Microbiol., 122, 169-175.
[Suelter 1977] Suelter, C.H.; Snell, E.E. Monovalent cation activation of tryptophanase (1977), J. Biol. Chem., 252, 1852-1857.
[Toraya 1976] Toraya, T.; Nihira, T.; Fukui, S. Essential role of monovalent cations in the firm binding of pyridoxal 5'-phosphate to tryptophanase and beta-tyrosinase (1976), Eur. J. Biochem., 69, 411-419.
[Snell 1975] Snell, E.E. Tryptophanase: structure, catalytic activities, and mechanism of action (1975), Adv. Enzymol. Relat. Areas Mol. Biol., 42, 287-333.
[Simard 1975a] Simard, C.; Mardini, A.; Bordeleau, L.M. Differentiation of tryptophanases of five species of Enterobacteriaceae by sulfhydryl groups (1975), Can. J. Microbiol., 21, 841-845.
[Simard 1975b] Simard, C.; Mardini, A.; Bordeleau, L.M. The effect of pyridoxal phosphate on the tryptophanases of five species of Enterobacteriaceae (1975), Can. J. Microbiol., 21, 834-840.
[Simard 1975c] Simard, C.; Mardini, A.; Bordeleau, L.M. Physical and chemical properties of tryptophenases of five species of Enterobacteriaceae (1975), Can. J. Microbiol., 21, 828-833.
[Cecchini 1975] Cecchini, G.; Bojanowski, R.J.; DeMoss, R.D. Tryptophanase from Sphaerophorus funduliformis. Purification, molecular weight and subunit properties (1975), Biochim. Biophys. Acta, 386, 340-351.
[Fukui 1975] Fukui, S.; Ikeda, S.; Fujimura, M. Comparative studies on the properties of tryptophanase and tyrosine phenol-lyase immobilized directly on Sepharose or by use of Sepharose-bound pyridoxal 5 -phosphate (1975), Eur. J. Biochem., 51, 155-164.
[Yoshida 1974c] Yoshida, H.; Kumagai, H.; Yamada, H. Catalytic properties of tryptophanase from Proteus rettgeri (1974), Agric. Biol. Chem., 38, 463-464.
[Cowell 1973a] Cowell, J.L.; DeMoss, R.D. Trytophanase from Aeromonas liquefaciens. Subunit structure and aggregation of the enzyme into enzymatically active polymeric species (1973), J. Biol. Chem., 248, 6262-6269.
[Cowell 1973b] Cowell, J.L.; Moser, K.; DeMoss, R.D. Tryptophanase from Aeromonas liquefaciens. Purification, molecular weight and some chemical, catalytic and immunochemical properties (1973), Biochim. Biophys. Acta, 315, 449-463.
[O'Neill Hoch 1973] O'Neill Hoch, S.; DeMoss, R.D. Catalytic studies on tryptophanase from Bacillus alvei (1973), J. Bacteriol., 114, 341-350.
[Nihira 1979] Nihira, T.; Toraya, T.; Fukui, S. Pyridoxal-5 -phosphate-sensitized photoinactivation of tryptophanase and evidence for essential histidyl residues in the active sites (1979), Eur. J. Biochem., 101, 341-347.
[Tani 1990] Tani, S.; Tsujimoto, N.; Kawata, Y.; Tokushige, M. Overproduction and crystallization of tryptophanase from recombinant cells of Escherichia coli (1990), Biotechnol. Appl. Biochem., 12, 28-33.
[Kawasaki 1995] Kawasaki, K.; Yokota, A.; Tomita, F. Enzymatic synthesis of L-tryptophan by Enterobacter aerogenes tryptophanase highly expressed in Escherichia coli, and some properties of the purified enzyme (1995), Biosci. Biotechnol. Biochem., 59, 1938-1943.
[Suzuki 1991] Suzuki, S.; Hirahara, T.; Horinouchi, S.; Beppu, T. Purification and properties of thermostable tryptophanase from an obligately symbiotic thermophile, Symbiobacterium thermophilum (1991), Agric. Biol. Chem., 55, 3059-3066.
[Kawasaki 1993] Kawasaki, K.; Yokota, A.; Oita, S.; Kobayashi, C.; Yoshikawa, S.; Kawamoto, S.i.; Takao, S.; Tomita, F. Cloning and characterization of a tryptophanase gene from Enterobacter aerogenes SM-18 [published erratum appears in J Gen Microbiol 1994 Apr;140(Pt 4):999 (1993), J. Gen. Microbiol., 139, 3275-3281.
[Kudo 1999] Kudo, H.; Natsume, R.; Nishiyama, M.; Horinouchi, S. Analysis of stability and catalytic properties of two tryptophanases from a thermophile (1999), Protein Eng., 12, 687-692.
[Ku 2006] Ku, S.Y.; Yip, P.; Howell, P.L. Structure of Escherichia coli tryptophanase (2006), Acta Crystallogr. Sect. D, 62, 814-823.
[Yoshida 2009] Yoshida, Y.; Sasaki, T.; Ito, S.; Tamura, H.; Kunimatsu, K.; Kato, H. Identification and molecular characterization of tryptophanase encoded by tnaA in Porphyromonas gingivalis (2009), Microbiology, 155, 968-978.
[An 2010] An, H.M.; Baek, E.H.; Jang, S.; Lee, d.o..K.; Kim, M.J.; Kim, J.R.; Lee, K.O.; Park, J.G.; Ha, N.J. Efficacy of Lactic Acid Bacteria (LAB) supplement in management of constipation among nursing home residents (2010), Nutr. J., 9, 5-5.
[Phillips 2011] Phillips, R.S.; Ghaffari, R.; Dinh, P.; Lima, S.; Bartlett, D. Properties of tryptophan indole-lyase from a piezophilic bacterium, Photobacterium profundum SS9 (2011), Arch. Biochem. Biophys., 506, 35-41.
[Sasaki-Imamura 2011] Sasaki-Imamura, T.; Yoshida, Y.; Suwabe, K.; Yoshimura, F.; Kato, H. Molecular basis of indole production catalyzed by tryptophanase in the genus Prevotella (2011), FEMS Microbiol. Lett., 322, 51-59.
[Harris 2013] Harris, A.P.; Phillips, R.S. Benzimidazole analogs of (L)-tryptophan are substrates and inhibitors of tryptophan indole lyase from Escherichia coli (2013), FEBS J., 280, 1807-1817.
[Nuidate 2015] Nuidate, T.; Tansila, N.; Chomchuen, P.; Phattaranit, P.; Eangchuan, S.; Vuddhakul, V. Characterization of tryptophanase from Vibrio cholerae (2015), Appl. Biochem. Biotechnol., 175, 243-252 .
[Watsuji 2014] Watsuji, T.O.; Takano, H.; Yamabe, T.; Tamazawa, S.; Ikemura, H.; Ohishi, T.; Matsuda, T.; Shiratori-Takano, H.; Beppu, T.; Ueda, K. Analysis of the tryptophanase expression in Symbiobacterium thermophilum in a coculture with Geobacillus stearothermophilus (2014), Appl. Microbiol. Biotechnol., 98, 10177-10186 .